Possible Homo sapiens genes, matched automatically to the figure's text: CYP17A1, CYP11B1

Caption: Biosynthesis of pregnenolone, and metabolic pathway that demonstrates the synthesis of PREG, DHEA, and other steroids. Abbreviations: Andro, androstenedione; PREG, pregnenolone; PREGS, pregnenolone sulfate; 17‐OH‐PREG, 17‐dihydropregnenolone; 7α‐OH‐PREG, 7α‐dihydropregnenolone; DHEA, dehydroepiandrosterone; DHEAS, dehydroepiandrosterone sulfate; PROG, progesterone; 17‐OH‐PROG, 17‐dihydroprogesterone; THP, tetrahydroprogesterone (allopregnanolone); 3α,5α‐THP = 3α,5α‐tetrahydroprogesterone; 3α,5α‐DH‐PROG, 3α,5α‐dihydroprogesterone; P450scc, P450 side‐chain cleavage enzyme (now referred to as CYP11A1); P450c17, 17α‐hydroxylase/17,20‐desmolase (CYP17A1); P450c21, 21α‐hydroxylase; P450c11, 11α‐hydroxylase; P450c11β, 17β‐hydroxylase; HSD, hydroxysteroid dehydrogenase; 17β‐HSD, 17β‐hydroxysteroid dehydrogenase; 3β‐HSD, 3β‐hydroxysteroid dehydrogenase; P450aro = P450 aromatase; 5α‐reductase, 5α‐hydroxysteroid reductase.
Paper: Pregnenolone, Dehydroepiandrosterone, and Schizophrenia: Alterations and Clinical Trials. Michael S. Ritsner. CNS Neurosci Ther. 2010 Feb;16(1):32-44. PMC6493915, F1
Pathway figure: Biosynthesis of pregnenolone, and metabolic pathway that demonstrates the synthesis of PREG, DHEA, and other steroids
